MNXR194311: reaction in the MetaNetX namespace

Reaction: L-threonyl-[protein] (MNXM1090235) + UDP-alpha-D-glucose (MNXM1364019) = UDP (MNXM1102128) + 3-O-(alpha-D-glucosyl)-L-threonyl-[protein] (MNXM1135009)
Not balanced or not checked.
Compounds:
- L-threonyl-[protein] (MNXM1090235; rheaG:11060)
- UDP-alpha-D-glucose (MNXM1364019; chebi:58885), C15H22N2O17P2, charge -2, SMILES O=C1C=CN([C@@H]2O[C@H](COP(=O)([O-])OP(=O)([O-])O[C@H]3O[C@H](CO)[C@@H](O)[C@H](O)[C@H]3O)[C@@H](O)[C@H]2O)C(=O)N1
- UDP (MNXM1102128; chebi:58223), C9H11N2O12P2, charge -3, SMILES O=C1C=CN([C@@H]2O[C@H](COP(=O)([O-])OP(=O)([O-])[O-])[C@@H](O)[C@H]2O)C(=O)N1
- 3-O-(alpha-D-glucosyl)-L-threonyl-[protein] (MNXM1135009; rheaG:16656)

The same reaction in each source database:
- Rhea 64684: L-threonyl-[protein] + UDP-alpha-D-glucose = 3-O-(alpha-D-glucosyl)-L-threonyl-[protein] + UDP + H(+)
